Organism: Acidovorax sp. (strain JS42)

Member: Bifunctional protein GlmU, gene glmU (Ajs_0636), UniProt A1W3Q7, EC 2.7.7.23, 2.3.1.157
  alpha-D-glucosamine 1-phosphate + acetyl-CoA = N-acetyl-alpha-D-glucosamine 1-phosphate + CoA + H(+) [RHEA:13725]
  N-acetyl-alpha-D-glucosamine 1-phosphate + UTP + H(+) = UDP-N-acetyl-alpha-D-glucosamine + diphosphate [RHEA:13509]
  Cofactors: Mg(2+)
  Location: Cytoplasm
  Evidence for the pathway: by sequence model
Member: UDP-3-O-acylglucosamine N-acyltransferase, gene lpxD (Ajs_2575), UniProt A1W908, EC 2.3.1.191
  a UDP-3-O-[(3R)-3-hydroxyacyl]-alpha-D-glucosamine + a (3R)-hydroxyacyl-[ACP] = a UDP-2-N,3-O-bis[(3R)-3-hydroxyacyl]-alpha-D-glucosamine + holo-[ACP] + H(+) [RHEA:53836]
  Evidence for the pathway: by sequence model

Pathway: LPS lipid A biosynthesis (bacterial outer membrane biogenesis) in Acidovorax sp. (strain JS42).
